Type: protein
Organism: Homo sapiens

Curated causal relations that act on it:
1. Ub:E2 (complex: E2 conjugating enzyme, Ubiquitin) up-regulates the activity of [this protein] by ubiquitination.
  Evidence (PMID 34199813; Homo sapiens): The ubiquitination process is mediated sequentially by three classes of enzymes consisting of a Ub-activating enzyme E1, a Ub-conjugating enzyme E2, and a Ub ligase E3. Ub is first activated by E1 in an adenosine 5′-triphosphate (ATP)-dependent manner t

Regulated entity: TRIM34
Identifier: Q9BYJ4
Protein name: E3 ubiquitin-protein ligase TRIM34